Dissection of Crop Metabolome Responses to Nitrogen, Phosphorus, Potassium, and Other Nutrient Deficiencies
Dissection of Crop Metabolome Responses to Nitrogen, Phosphorus, Potassium, and Other Nutrient Deficiencies. Yingbin Xue, et al. Int J Mol Sci. 2022 Aug;23(16):9079. PMC9409218, F3

Metabolic pathways regulated by K deficiency in crops. K deficiency affects diverse pathways, including N metabolism, TCA cycle, glycolysis, shikimic acid pathway, and secondary metabolic pathways, accumulating stress-tolerant metabolites and phytohormones. The accumulated and reduced metabolites are marked in red and blue, respectively. Abbreviations: SA (salicylic acid), JA (jasmonic acid), ABA (abscisic acid), GABA (γ-aminobutyric acid), TCA (tricarboxylic acid), GS/GOGAT (glutamine synthetase/glutamate synthetase).
